anxa13l, annexin A13, like (Danio rerio)

Lipid-related gene in the LIPID MAPS Proteome Database (LMP012001). Gene ID 554118. UniProt Q4VBH6.

Synonyms: zgc:112421
Similarity: Belongs to the annexin family.
Similarity: Contains 4 annexin repeats.
Similarity: Contains annexin repeats.
GO function: calcium-dependent phospholipid binding (IEA); calcium ion binding (IEA)
Domains: Annexin; Annexin repeat, conserved site; Annexin_repeat